3-N-methyltalamine (cpd48321) in ModelSEED biochemistry

formula C13H28N2O8, charge 2, mass 340.373; SMILES C[NH2+][C@H]1C[C@@H]([NH3+])[C@H](O)[C@@H](O[C@@H]2O[C@H](CO)[C@H](O)[C@H](O)[C@@H]2O)[C@@H]1O; InChIKey JYXZRDSLDACSBF-RSRPBCJYSA-P

MetaCyc CPD-25584

Formed in:
- S-Adenosyl-L-methionine + talamine <=> S-Adenosyl-homocysteine + H+ + 3-N-methyltalamine (rxn57079)
- 3-N-methylgalacamine <=> 3-N-methyltalamine (rxn60186)
Consumed in:
- ADP-6''-amino-6''-deoxy-D-glycero-alpha-D-galacto-heptose + 3-N-methyltalamine <=> ADP + H+ + hygromycin C (rxn59373)